ubiquinol-7 biosynthesis (late decarboxylation) (MetaCyc pathway; reactions matched in BKMS-react)

1. all-trans-heptaprenyl diphosphate + 4-hydroxybenzoate = 4-hydroxy-3-heptaprenylbenzoate + diphosphate
   enzyme: 4-hydroxybenzoate polyprenyltransferase (EC 2.5.1.39) [Homo sapiens COQ2, UBIAD1; Mus musculus Coq2, Ubiad1; Saccharomyces cerevisiae S288C COQ2; Escherichia coli K-12 ubiA; Arabidopsis thaliana PPT1]
   note: natural substrates
   ids: MetaCyc RXN-9222
2. 2-methoxy-6-(all-trans-heptaprenyl)phenol + dioxygen + NADPH + H+ = 2-methoxy-6-all trans-heptaprenyl-1,4-benzoquinol + H2O + NADP+
   enzyme:  (EC 1.14.13.M56)
   note: natural substrates
   ids: MetaCyc RXN-9226
3. 6-methoxy-3-methyl-2-all-trans-heptaprenyl-1,4-benzoquinol + dioxygen + reduced two electron carrier = 3-demethylubiquinol-7 + H2O + oxidized electron carrier
   enzyme: 3-demethoxyubiquinol 3-hydroxylase (EC 1.14.99.60) [Saccharomyces cerevisiae S288C CAT5; Escherichia coli K-12 ubiF]
   note: natural substrates, generic
   ids: MetaCyc RXN-9228
4. 4-hydroxy-3-heptaprenylbenzoate + dioxygen + NADPH + H+ = 3,4-dihydroxy-5-all-trans-heptaprenylbenzoate + H2O + NADP+
   enzyme:  (EC 1.14.13.M81)
   note: natural substrates
   ids: MetaCyc RXN-9286
5. S-adenosyl-L-methionine + 2-methoxy-6-all trans-heptaprenyl-1,4-benzoquinol = H+ + 6-methoxy-3-methyl-2-all-trans-heptaprenyl-1,4-benzoquinol + S-adenosyl-L-homocysteine
   enzyme: 2-methoxy-6-polyprenyl-1,4-benzoquinol methylase (EC 2.1.1.201) [Homo sapiens COQ5; Mus musculus Coq5; Saccharomyces cerevisiae S288C COQ5; Escherichia coli K-12 ubiE; Arabidopsis thaliana COQ5]
   note: natural substrates
   ids: MetaCyc RXN-9227
6. S-adenosyl-L-methionine + 3-demethylubiquinol-7 = H+ + ubiquinol-7 + S-adenosyl-L-homocysteine
   enzyme: 3-demethylubiquinol 3-O-methyltransferase (EC 2.1.1.64) [Homo sapiens COQ3; Mus musculus Coq3; Saccharomyces cerevisiae S288C COQ3; Escherichia coli K-12 ubiG; Arabidopsis thaliana COQ3]
   note: natural substrates
   ids: MetaCyc RXN-9229
7. S-adenosyl-L-methionine + 3,4-dihydroxy-5-all-trans-heptaprenylbenzoate = H+ + 3-methoxy-4-hydroxy-5-all-trans-heptaprenylbenzoate + S-adenosyl-L-homocysteine
   enzyme: polyprenyldihydroxybenzoate methyltransferase (EC 2.1.1.114) [Homo sapiens COQ3; Mus musculus Coq3; Saccharomyces cerevisiae S288C COQ3; Arabidopsis thaliana COQ3]
   note: natural substrates
   ids: MetaCyc RXN-9287
8. H+ + 3-methoxy-4-hydroxy-5-all-trans-heptaprenylbenzoate = 2-methoxy-6-(all-trans-heptaprenyl)phenol + CO2
   enzyme:  (EC 4.1.1)
   note: natural substrates
   ids: MetaCyc RXN-9288
Gene names in square brackets are Swiss-Prot proteins with that EC number.